probable outer membrane protein precursor (PA1041)

Organism: Pseudomonas aeruginosa PAO1
Location: Outer Membrane

Gene Ontology
Component: cell outer membrane; integral component of membrane